xanthine/Exchange in an organism that the file does not name
Subsystem of OptFlux repository model iBif452, a genome-scale metabolic model of an organism that the file does not name. It holds 1 reaction.

Boundary reactions, boundary, closed by default: Xanthine_C5H4N4O2.